# Redox reaction: reactions of human microbiome metabolites

Source: MiMeDB, the Microbial Metabolites Database

## Reactions (main precursor => main product)
Malic acid => Oxalacetic acid; enzyme: Malate:quinone oxidoreductase; found in 1 microbe, among them Escherichia coli; source PathBank
gamma-Glutamyl-L-putrescine => Hydrogen peroxide; enzyme: Gamma-glutamylputrescine oxidoreductase; found in 1 microbe, among them Escherichia coli; source PathBank
D-Fructofuranuronic acid => D-Mannonate; enzyme: D-mannonate oxidoreductase; found in 1 microbe, among them Escherichia coli; source PathBank
D-Tagaturonate => D-Altronate; enzyme: Altronate oxidoreductase; found in 1 microbe, among them Escherichia coli; source PathBank
Tetra-mu3-sulfido-tetrairon(2+) => Tetra-mu3-sulfido-tetrairon(1+); enzyme: 15,16-dihydrobiliverdin:ferredoxin oxidoreductase; found in 19 microbes, among them Prochlorococcus marinus, Synechococcus sp. WH 7803, Synechococcus sp. WH 8020, Synechococcus sp. CC9605, Synechococcus sp. CC9902, Gloeobacter violaceus, Synechococcus sp. WH 8102, Nostoc punctiforme; source RHEA
isoquinoline => isoquinolin-1(2H)-one; enzyme: Isoquinoline 1-oxidoreductase subunit alpha; found in 2 microbes, among them Brevundimonas diminuta; source RHEA
alpha-Ketoisovaleric acid => di-mu-Sulfido-diiron(1+); enzyme: Ketoisovalerate oxidoreductase subunit VorC; found in 20 microbes, among them Methanothermobacter thermautotrophicus, Pyrococcus horikoshii, Methanothermobacter marburgensis, Pyrococcus endeavori, Thermococcus litoralis, Pyrococcus furiosus, Thermococcus kodakarensis, Pyrococcus abyssi; source RHEA
Indolepyruvate => di-mu-Sulfido-diiron(1+); enzyme: Indolepyruvate oxidoreductase subunit IorA; found in 12 microbes, among them Thermococcus kodakarensis, Methanothermobacter thermautotrophicus, Archaeoglobus fulgidus, Pyrococcus horikoshii, Methanothermobacter marburgensis, Pyrococcus abyssi; source RHEA
di-mu-Sulfido-diiron(2+) => di-mu-Sulfido-diiron(1+); enzyme: Pyruvate:ferredoxin oxidoreductase; found in 1 microbe, among them Moorella thermoacetica; source RHEA
di-mu-Sulfido-diiron(1+) => di-mu-Sulfido-diiron(2+); enzyme: Pyruvate:ferredoxin oxidoreductase; found in 1 microbe, among them Moorella thermoacetica; source RHEA
Hydrogen Ion => NADP(+); enzyme: Quinone oxidoreductase 1; found in 6 microbes; source RHEA
di-mu-Sulfido-diiron(2+) => di-mu-Sulfido-diiron(1+); enzyme: Phycocyanobilin:ferredoxin oxidoreductase; found in 25 microbes, among them Prochlorococcus marinus, Microcystis aeruginosa, Cyanothece sp. ATCC 51142, Cyanothece sp. PCC 8801, Cyanothece sp. PCC 7424, Thermosynechococcus elongatus, Trichodesmium erythraeum, Synechococcus sp. CC9605, Synechococcus sp. CC9902, Anabaena variabilis, Synechocystis sp. PCC 6803, Synechococcus elongatus, Gloeobacter violaceus, Synechococcus sp. WH 8102, Nostoc punctiforme, Nostoc sp. PCC 7120; source RHEA
di-mu-Sulfido-diiron(2+) => di-mu-Sulfido-diiron(1+); enzyme: Tungsten-containing aldehyde ferredoxin oxidoreductase; found in 5 microbes, among them Pyrococcus horikoshii, Pyrococcus furiosus, Thermococcus litoralis, Thermococcus kodakarensis, Pyrococcus abyssi; source RHEA
quinoline => quinolin-2(1H)-one; enzyme: Quinoline 2-oxidoreductase alpha chain; found in 3 microbes, among them Comamonas testosteroni; source RHEA
Tetra-mu3-sulfido-tetrairon(2+) => Tetra-mu3-sulfido-tetrairon(1+); enzyme: Phycoerythrobilin:ferredoxin oxidoreductase; found in 20 microbes, among them Prochlorococcus marinus, Synechococcus sp. RCC307, Synechococcus sp. WH 8020, Synechococcus sp. CC9311, Trichodesmium erythraeum, Synechococcus sp. CC9902, Gloeobacter violaceus, Synechococcus sp. WH 8102, Nostoc punctiforme; source RHEA
Hydrogen Ion => NAD; enzyme: Type II NADH:quinone oxidoreductase; found in 10 microbes, among them Escherichia coli, Haemophilus influenzae, Mycobacterium tuberculosis, Staphylococcus aureus, Yarrowia lipolytica, Schizosaccharomyces pombe, Saccharomyces cerevisiae; source RHEA
FADH2 => Hydrogen Ion; enzyme: Electron transfer flavoprotein-ubiquinone oxidoreductase; found in 5 microbes; source RHEA
di-mu-Sulfido-diiron(2+) => di-mu-Sulfido-diiron(1+); enzyme: Glyceraldehyde-3-phosphate:ferredoxin oxidoreductase; found in 1 microbe; source RHEA
Hydrogen Ion => NAD; enzyme: Type II NADH:quinone oxidoreductase Ndh; found in 3 microbes, among them Mycobacterium tuberculosis, Staphylococcus aureus; source RHEA
oxalate => Tetra-mu3-sulfido-tetrairon(1+); enzyme: Oxalate oxidoreductase subunit delta; found in 3 microbes, among them Moorella thermoacetica; source RHEA
Methanol => Formaldehyde; enzyme: Methanol:N,N-dimethyl-4-nitrosoaniline oxidoreductase; found in 3 microbes, among them Rhodococcus erythropolis, Amycolatopsis methanolica; source RHEA
di-mu-Sulfido-diiron(1+) => di-mu-Sulfido-diiron(2+); enzyme: Probable NADPH:adrenodoxin oxidoreductase, mitochondrial; found in 2 microbes, among them Schizosaccharomyces pombe, Saccharomyces cerevisiae; source RHEA
di-mu-Sulfido-diiron(2+) => di-mu-Sulfido-diiron(1+); enzyme: 2-oxoacid:ferredoxin oxidoreductase subunit alpha; found in 12 microbes, among them Saccharolobus solfataricus, Sulfolobus tokodaii, Aeropyrum pernix; source RHEA
Hydrogen Ion => Hydrogen Ion; enzyme: NAD(P)H-quinone oxidoreductase subunit O; found in 430 microbes, among them Prochlorococcus marinus, Synechococcus sp. WH 7803, Synechococcus sp. RCC307, Acaryochloris marina, Microcystis aeruginosa, Cyanothece sp. ATCC 51142, Synechococcus sp. PCC 7002, Nostoc punctiforme, Cyanothece sp. PCC 8801, Cyanothece sp. PCC 7424, Cyanothece sp. PCC 7425, Nostoc sp. PCC 7120, Anabaena variabilis, Synechocystis sp. PCC 6803, Synechococcus elongatus; source RHEA
(S)-malate(2-) => Oxalacetic acid; enzyme: Probable malate:quinone oxidoreductase; found in 184 microbes, among them Burkholderia cenocepacia, Mycobacterium smegmatis, Bacillus thuringiensis, Escherichia coli, Mycobacterium bovis, Neisseria meningitidis, Arthrobacter aurescens, Mycobacterium vanbaalenii, Mycobacterium sp. KMS, Prochlorococcus marinus, Acinetobacter baumannii, Actinobacillus pleuropneumoniae, Mycobacterium sp. JLS, thermodenitrificans, Corynebacterium glutamicum, Mycobacterium gilvum, Enterobacter sp. 638, Clavibacter michiganensis, Flavobacterium johnsoniae, Synechococcus sp. RCC307, Mycobacterium tuberculosis, Flavobacterium psychrophilum, Bacillus cytotoxicus, Cronobacter sakazakii, Citrobacter koseri, Serratia proteamaculans, Azorhizobium caulinodans, Bacillus weihenstephanensis, Renibacterium salmoninarum, Xylella fastidiosa, Lysinibacillus sphaericus, Exiguobacterium sibiricum, Stenotrophomonas maltophilia, Kocuria rhizophila, Mycobacterium marinum, Shigella boydii, Rhodopseudomonas palustris, Proteus mirabilis, Neisseria gonorrhoeae, Helicobacter pylori, Bacillus cereus, Escherichia fergusonii, Arthrobacter chlorophenolicus, Brevibacillus brevis, Rhodococcus erythropolis, Bacillus anthracis, Corynebacterium aurimucosum, Exiguobacterium sp. AT1b, Tolumonas auensis, Micrococcus luteus, Geobacillus sp. WCH70, Pectobacterium carotovorum, Klebsiella pneumoniae, Campylobacter jejuni, Staphylococcus aureus, Granulibacter bethesdensis, Rhodococcus jostii, Helicobacter acinonychis, Mycobacterium sp. MCS, Methylobacillus flagellatus, Baumannia cicadellinicola, Chromohalobacter salexigens, avium, Sodalis glossinidius, Hahella chejuensis, Shigella dysenteriae, Burkholderia sp. 383, Synechococcus sp. CC9605, Synechococcus sp. CC9902, Shigella sonnei, Candidatus Blochmannia pennsylvanicus, Corynebacterium jeikeium, Gluconobacter oxydans, Staphylococcus epidermidis, Geobacillus kaustophilus, Leifsonia xyli, Pectobacterium atrosepticum, Acinetobacter sp. ADP1, Corynebacterium diphtheriae, Mycobacterium avium, Wolinella succinogenes, Synechococcus sp. WH 8102, Helicobacter hepaticus, Haemophilus ducreyi, Candidatus Blochmannia floridanus, Pseudomonas syringae, Pseudomonas putida, Bradyrhizobium japonicum, Oceanobacillus iheyensis, Wigglesworthia glossinidia, Corynebacterium efficiens; source RHEA
di-mu-Sulfido-diiron(1+) => di-mu-Sulfido-diiron(2+); enzyme: Na(+)-translocating ferredoxin:NAD(+) oxidoreductase complex subunit B; found in 6 microbes; source RHEA
Hydrogen Ion => Hydrogen Ion; enzyme: NADH-quinone oxidoreductase subunit C/D; found in 2926 microbes, among them Haloferax volcanii, Burkholderia cenocepacia, Aeromonas hydrophila, Magnetococcus marinus, Syntrophobacter fumaroxidans, Acidothermus cellulolyticus, Mycobacterium ulcerans, Francisella tularensis, Mycobacterium avium, Mycobacterium smegmatis, Bacillus thuringiensis, Campylobacter fetus, Escherichia coli, Pelobacter carbinolicus, Candidatus Ruthia magnifica, Paracoccus denitrificans, Chlorobium phaeobacteroides, Neisseria meningitidis, Yersinia enterocolitica, Azoarcus sp. BH72, Mycobacterium bovis, Nocardioides sp. JS614, Mycobacterium vanbaalenii, Acidovorax citrulli, Mycobacterium sp. KMS, bacilliformis, Burkholderia mallei, Polaromonas naphthalenivorans; source RHEA
Hydrogen Ion => NAD; enzyme: FMN-dependent NADH:quinone oxidoreductase; found in 286 microbes, among them Shewanella sp. ANA-3, Yersinia enterocolitica, Azoarcus sp. BH72, Shewanella sp. W3-18-1, Shewanella amazonensis, Psychromonas ingrahamii, Desulfovibrio vulgaris, Polaromonas naphthalenivorans, Acidovorax sp. JS42, Shewanella baltica, Rhodobacter sphaeroides, Shewanella loihica, Herminiimonas arsenicoxydans, Aeromonas salmonicida, Yersinia pestis, Streptococcus suis, Caldicellulosiruptor saccharolyticus, Shewanella putrefaciens, Bradyrhizobium sp. ORS278, Bradyrhizobium sp. BTAi1, Geobacter uraniireducens, Staphylococcus aureus, Haemophilus influenzae, beijerinckii, Sinorhizobium medicae, Marinomonas sp. MWYL1, Kineococcus radiotolerans, pseudotuberculosis, Xanthobacter autotrophicus, Cronobacter sakazakii, amyloliquefaciens, Escherichia coli, Citrobacter koseri, Bacillus pumilus, Shewanella sediminis, Azorhizobium caulinodans, Frankia sp. EAN1pec, Delftia acidovorans, Gluconacetobacter diazotrophicus, Bordetella petrii, Lachnoclostridium phytofermentans, Salmonella enterica, Methylobacterium extorquens, Francisella philomiragia, Methylobacterium radiotolerans, Leptothrix cholodnii, Burkholderia ambifaria, Methylobacterium populi, Opitutus terrae, Stenotrophomonas maltophilia, Beijerinckia indica, Nostoc punctiforme, Burkholderia phymatum, Clostridium botulinum, Geobacter lovleyi, Cellvibrio japonicus, Mycoplasma arthritidis, Alteromonas mediterranea, Geobacter bemidjiensis, Coprothermobacter proteolyticus, Rhizobium leguminosarum, Anoxybacillus flavithermus, Methylobacterium chloromethanicum, Methylocella silvestris, Clostridium cellulolyticum, Methylobacterium nodulans, Staphylococcus carnosus, Macrococcus caseolyticus, Acidovorax ebreus, Caldicellulosiruptor bescii, Brevibacillus brevis, Rhodococcus erythropolis, Laribacter hongkongensis, Azotobacter vinelandii, Acidobacterium capsulatum, Rhizobium sp. NGR234, Exiguobacterium sp. AT1b, Tolumonas auensis, Bacillus subtilis, Mycoplasma genitalium, Xanthomonas citri, Xanthomonas campestris, Mycoplasma pneumoniae, Lactococcus lactis, Shewanella frigidimarina, Alkalilimnicola ehrlichii, Granulibacter bethesdensis, Hyphomonas neptunium, Shewanella sp. MR-4, Shewanella sp. MR-7, Ralstonia eutropha, Frankia alni, Clostridium perfringens, Shigella flexneri, Alcanivorax borkumensis, Shewanella denitrificans, Pseudoalteromonas atlantica, Rhodopseudomonas palustris, Saccharophagus degradans, Rhodoferax ferrireducens, Jannaschia sp. CCS1, Frankia sp. CcI3, Rhizobium etli, avium, Erythrobacter litoralis, Sodalis glossinidius, Xanthomonas oryzae, Hahella chejuensis, Mycoplasma capricolum, Burkholderia thailandensis, Thiomicrospira crunogena, Shigella boydii, Shigella dysenteriae, Burkholderia sp. 383, Burkholderia pseudomallei, Streptococcus agalactiae, Pseudomonas fluorescens, Anabaena variabilis, Thiobacillus denitrificans, Shigella sonnei, Dechloromonas aromatica, psychrerythraea; source RHEA
Hydrogen Ion => NAD; enzyme: FMN-dependent NADH:quinone oxidoreductase; found in 3 microbes, among them Escherichia coli, Pseudomonas aeruginosa; source RHEA
di-mu-Sulfido-diiron(2+) => di-mu-Sulfido-diiron(1+); enzyme: NADPH-dependent diflavin oxidoreductase 1; found in 14 microbes, among them Schizosaccharomyces pombe, Cryptococcus neoformans, Saccharomyces cerevisiae, Fusarium graminearum, Ustilago maydis, Aspergillus fumigatus, Candida albicans, Aspergillus nidulans, Debaryomyces hansenii, Yarrowia lipolytica, Kluyveromyces lactis, Candida glabrata, Eremothecium gossypii; source RHEA